Organism: Halorhodospira halophila (strain DSM 244 / SL1) (Ectothiorhodospira halophila (strain DSM 244 / SL1))

Member: Thymidylate synthase, gene thyA (Hhal_2047), UniProt A1WYP9, EC 2.1.1.45
  dUMP + (6R)-5,10-methylene-5,6,7,8-tetrahydrofolate = 7,8-dihydrofolate + dTMP [RHEA:12104]
  Location: Cytoplasm
  Function: Catalyzes the reductive methylation of 2'-deoxyuridine-5'-monophosphate (dUMP) to 2'-deoxythymidine-5'-monophosphate (dTMP) while utilizing 5,10-methylenetetrahydrofolate (mTHF) as the methyl donor and reductant in the reaction, yielding dihydrofolate (DHF) as a by-product. This enzymatic reaction provides an intracellular de novo source of dTMP, an essential precursor for DNA biosynthesis.
  Evidence for the pathway: by sequence model

Pathway: dTTP biosynthesis (pyrimidine metabolism) in Halorhodospira halophila (strain DSM 244 / SL1) (Ectothiorhodospira halophila (strain DSM 244 / SL1)).
